Ligand: MNI-137
Type: synthetic organic

Targets:
- mGlu2 receptor [Grm2] (allosteric modulator, negative; pIC50 7.7-8.1; rat; PMID 17416742)
- mGlu2 receptor [GRM2] (allosteric modulator, negative; pIC50 7.1-7.9; human; PMID 17416742)
- mGlu3 receptor [Grm3] (allosteric modulator, negative; pIC50 7.7; rat; PMID 17416742)